MNXR202915: reaction in the MetaNetX namespace

Reaction: NADH + a very-long-chain 3-oxoacyl-CoA = a (3R)-3-hydroxyacyl-CoA + NAD(+)
Not balanced or not checked.
Compounds:
- NADH (MNXM10; chebi:57945), C21H27N7O14P2, charge -2, SMILES NC(=O)C1=CN([C@@H]2O[C@H](COP(=O)([O-])OP(=O)([O-])OC[C@H]3O[C@@H](N4C=NC5=C4N=CN=C5N)[C@H](O)[C@@H]3O)[C@@H](O)[C@H]2O)C=CC1
- a very-long-chain 3-oxoacyl-CoA (MNXM148558; chebi:90725), C24H33N7O18P3S*, charge -4, SMILES [*]C(=O)CC(=O)SCCNC(=O)CCNC(=O)[C@H](O)C(C)(C)COP(=O)([O-])OP(=O)([O-])OC[C@H]1O[C@@H](N2C=NC3=C2N=CN=C3N)[C@H](O)[C@@H]1OP(=O)([O-])[O-]
- a (3R)-3-hydroxyacyl-CoA (MNXM731619; chebi:57319), C24H35N7O18P3S*, charge -4, SMILES [*][C@@H](O)CC(=O)SCCNC(=O)CCNC(=O)[C@H](O)C(C)(C)COP(=O)([O-])OP(=O)([O-])OC[C@H]1O[C@@H](N2C=NC3=C2N=CN=C3N)[C@H](O)[C@@H]1OP(=O)([O-])[O-]
- NAD(+) (MNXM8; chebi:57540), C21H26N7O14P2, charge -1, SMILES NC(=O)C1=CC=C[N+]([C@@H]2O[C@H](COP(=O)([O-])OP(=O)([O-])OC[C@H]3O[C@@H](N4C=NC5=C4N=CN=C5N)[C@H](O)[C@@H]3O)[C@@H](O)[C@H]2O)=C1

The same reaction in each source database:
- Rhea 78871: a very-long-chain (3R)-3-hydroxyacyl-CoA + NAD(+) = a very-long-chain 3-oxoacyl-CoA + NADH + H(+)
